A lipid-related gene of Drosophila melanogaster (LIPID MAPS Proteome Database).

EC Number: 3.1.4.12
Catalytic Activity: Sphingomyelin + H(2)O = N-acylsphingosine + phosphocholine.
Pathway: Lipid metabolism; sphingolipid metabolism.
Similarity: Belongs to the neutral sphingomyelinase family. {ECO:0000305}.
Subcellular Location: Membrane {ECO:0000305}; Multi-pass membrane protein {ECO:0000305}.
KEGG pathways: Metabolic pathways; Sphingolipid metabolism
Reactome pathways: Glycosphingolipid metabolism; Sphingolipid metabolism
GO function: metal ion binding (IEA); sphingomyelin phosphodiesterase activity (IEA)
GO process: sphingolipid metabolic process (IEA)
GO component: integral component of membrane (IEA)
Domains: Endonuclease/exonuclease/phosphatase

This is CG12034, CG12034 gene product from transcript CG12034-RA (Drosophila melanogaster).